# Calcineurin-Calmodulin-AKAP5 complex, alpha-R2 variant
Organism: Mus musculus
Complex Portal accession: CPX-1115
Also called: Akap5:Calm1:Ppp3ca:Ppp3r2; Akap5:Calm2:Ppp3ca:Ppp3r2; Akap5:Calm3:Ppp3ca:Ppp3r2; Calcineurin - AKAP79 complex; CN - AKAP5 complex, alpha variant; PP2B - AKAP5 complex, alpha variant
Assembly: Heterotetramer

Calcium-dependent, calmodulin-stimulated protein phosphatase calcineurin in complex with plasma-membrane anchor protein Akap5. Calcineurin is important for cardiac development and pathophysiology, for nervous-system development and for some of the plastic changes in neurons that are believed to underlie learning and memory. Akap5 recruits calcineurin to the vicinity of L-type Ca2+ channels for their activation by elevated Ca2+ entering the cell. Akap5 balances the opposing effects of calcineurin and protein kinase A (PKA) (P05132) on neuronal voltage-gated L-type Ca2+ channels and coordinates the activities of calcineurin, PKA and PKC on a number of other channels and receptors. Despite its atypical PxIxIT calcineurin-recognition motif that confers stronger binding affinity by calcineurin than other substrates, it allows for effective disengagement of calcineurin to couple channel activation with downstream signaling events. The calcineurin-Akap5 complex has been shown to promote NFAT signaling.

Properties: Calcineurin is a heterodimer consisting of calcineurin A (Ppp3ca) and calcineurin B (Ppp3r2) subunits. Binding of Akap5 occurs along beta-strand 14 of the calcineurin A subunit.

Gene Ontology: protein serine/threonine phosphatase complex (GO:0008287); calmodulin-dependent protein phosphatase activity (GO:0033192); cytosol (GO:0005829); ion channel binding (GO:0044325); positive regulation of calcium ion import across plasma membrane (GO:1905665); positive regulation of calcineurin-NFAT signaling cascade (GO:0070886); protein serine/threonine phosphatase complex (GO:0008287)

Components:
- iron(3+) (CHEBI:29034), 1 copy
- zinc(2+) (CHEBI:29105), 1 copy
- calcium(2+) (CHEBI:29108), 8 copies
- Akap5 (A-kinase anchor protein 5, UniProt D3YVF0), 1 copy
- UniProt P62204, 1 copy
- Ppp3ca (Protein phosphatase 3 catalytic subunit alpha, UniProt P63328), 1 copy
- Ppp3r2 (Calcineurin subunit B type 2, UniProt Q63811), 1 copy

EC: 3.1.3.16
Rhea reactions: RHEA:20629, RHEA:47004
Evidence: biological system reconstruction evidence based on inference from background scientific knowledge used in manual assertion (ECO:0005547)
References: PMID 11015619